TOPBP1
Organism: Homo sapiens

Complexes listed under this subunit:
- TOPBP1, PHF8 [PDB; PDB:7cmz]
- TOPBP1, BRIP1 [PDB; PDB:3al3]
- RECQL4, TOPBP1 [KEGG-MEDICUS]
- TOPBP1 x4 [PDB; PDB:3pd7, PDB:2xnk]
- RHINO-TopBP1 complex: TOPBP1, RHNO1 [CORUM; PMID 25602520]